PerR regulon
Streptococcus uberis 0140J, RegPrecise 3

Biological process: Iron homeostasis; Manganese homeostasis; Oxidative stress response
Effector: Iron ion, (Fe2+); Manganese ion, (Mn2+); Hydrogen peroxide
Regulator family: FUR
Regulator locus tag: SUB1714
Regulog: PerR - Streptococcaceae
Regulator type: Transcription factor
Regulation mode: repressor
Size: 12 genes in 6 operons
Method: comparative genomics reconstruction; positions are relative to the first gene's start codon

Regulated operons:
- trxB. Site: TTAAAATCATAATAA at -73 (score 4.8). Genes: trxB (SUB1412): Thioredoxin reductase (EC 1.8.1.9).
- mntR. Site: TAATAATGATTATAA at -37 (score 5.6). Genes: mntR (SUBp03): Manganese homeostasis transcriptional regulator MntR, DtxR family.
- mntA-mntC-mntB. Site: TTATAATCATTATTA at -123 (score 5.6). Genes: mntA (SUB0473): Manganese ABC transporter, substrate binding protein; mntC (SUB0474): Manganese ABC transporter, ATP-binding protein; mntB (SUB0475): Manganese ABC transporter, permease protein.
- pmtA. Sites: TTAGAATTATTCTAA at -98 (score 5.8); TTAGAATAGTTATAA at -65 (score 5.4). Genes: pmtA (SUB1266): Predicted cation transporting ATPase.
- fhuA-fhuD-fhuB-fhuG. Site: TTTTAACCATTCTAA at -133 (score 4.5). Genes: fhuA (SUB0424): Ferrichrome ABC transporter, ATP-binding protein; fhuD (SUB0423): Ferrichrome ABC transporter, substrate-binding protein; fhuB (SUB0422): Ferrichrome ABC transporter, permease protein 1; fhuG (SUB0421): Ferrichrome ABC transporter, permease protein 2.
- ahpC-ahpF. Site: TTAGAATTATTCTAA at -142 (score 5.8). Genes: ahpC (SUB1752): Alkyl hydroperoxide reductase protein C (EC 1.6.4.-); ahpF (SUB1753): Alkyl hydroperoxide reductase protein F (EC 1.6.4.-).
